# INTS9
Organism: Homo sapiens
Identifier: Q9NV88
Protein name: Integrator complex subunit 9

Regulation collected from pathway and interaction resources:
Binding partners, no direction known: INTS11 [HINT, HPRD, IntAct; PMID 28396433, 32647223, 33243860, 33548203, 33961781, 34762484, 36180473, 36869814, 38570683, 15684398]; INTS4 [HINT, IntAct; PMID 33243860, 33548203, 33961781, 34762484, 36869814, 38570683]

Intercellular roles and location: intracellular